4-tert-octylphenol
Salmo salar, Comparative Toxicogenomics Database, MeSH C105260

4-tert-octylphenol binds to protein:
- ESR1 (PMID 11944962)
